Relations of Homo sapiens TXNRD3 in Recon X, through Pathway Commons
The pairs below are inferred automatically from reactions and complexes. Any citations are for those, not for the pair itself.

TXNRD3 controls consumption of thioredoxin disulfide [PMID 5553404, 5671058, 10215850, 11259642, 12705894].
TXNRD3 controls production of thioredoxin dithiol [PMID 5553404, 5671058, 10215850, 11259642, 12705894].